Pathway figure: Cellulosic Ethanol Production Using a Dual Functional Novel Yeast
Paper: Cellulosic Ethanol Production Using a Dual Functional Novel Yeast. Z. Lewis Liu, et al. Int J Microbiol. 2022;2022:7853935. PMC8920679, F3
Automatic matches of the figure's words to Homo sapiens gene names (unchecked): PGM3, PGM2, ENO2, PDC, ACO2, ADH7, ADH4, IDH2

Caption: A schematic illustration of significant gene expression changes for the genetically engineered Saccharomyces cerevisiae NRRL Y-50463 compared with its parental wild-type industrial strain NRRL Y-12632 for endogenous genes involved in glycolysis, pentose phosphate pathway, and TCA cycle at 24 h using xylose as the sole source of carbon when glucose was depleted. The arrows on the left and the top from the parallel lines represent aerobic growth condition and those on the right side or at the bottom represent oxygen-limited fermentation condition. The blue- or green-colored arrows indicate significantly greater gene expression for aerobic and oxygen-limited conditions, respectively. The arrows in red indicate repressed expression, and the arrows in black indicate gene expression at normal or nearly normal levels. Elements of the signature expression for strain NRRL Y-50463 were boxed in various colors and labeled I, II, and III (A). An illustration of xylose transformation and metabolism through the nonoxidative pentose phosphate pathway for the genetically engineered industrial yeast Saccharomyces cerevisiae NRRL Y-50463. 2C-A stands for acetaldehyde; 3C-G, glyceraldehydes 3-phosphate; 3C-P, pyruvate; 4C, erythrose 4-phosphate; 5C-R, ribose 5-phosphate; 5C-X, xylulose 5-phosphate; 6C-F, fructose 6-phosphate; 6C-G, glucose 6-phosphate; and 7C, sedoheptulose 7-phosphate. Expression fold changes against the wild-type control at 24 h are presented in green (B) [].
